Relations of Homo sapiens KRT12 in Comparative Toxicogenomics Database, through Pathway Commons
This database curates links between chemicals and genes. Its gene-to-gene pairs are inferred by rule, often only because both genes are linked to the same chemical, so the cited papers may not show a direct effect.

KRT12 is affected by CGP 52608 [PMID 28238834]; S-(1,2-dichlorovinyl)-L-cysteine [PMID 35811015]; aflatoxin B1 [PMID 27153756]; benzo[a]pyrene [PMID 27901495]; copper(II) sulfate [PMID 19549813]; lipopolysaccharide [PMID 35811015]; paracetamol [PMID 22230336]; valproic acid [PMID 29154799].
KRT12 is in a complex with RORA.